PLOD2: pathway-derived functional interactions
Reactome functional interaction network. Organism: Homo sapiens.

- PLOD2 acts on and is acted on by [catalysis, shared input] PLOD1, PLOD3.
- PLOD2 is acted on by [expression control] EP300.